Reaction: Squalene <=> Hopanoid
KEGG reaction R02876

Equation
Squalene <=> Hopanoid

Compounds
- Squalene (C00751, C30H50)
- Hopanoid (C06084)

Comment
- general reaction (see R07322 and R07323)
